NK T cell activation by BAG6:NCR3 interaction. (Human)
GO-CAM causal activity model. Organism: Homo sapiens.
Gene products: BAG6, NCR3

Activities:
1. receptor ligand activity, enabled by BAG6 [direct assay: PMID 18852879]
   input: NCR3 [PMID 18852879]
   occurs in: extracellular exosome [PMID 18852879]
   part of: NK T cell activation [PMID 18852879]
   directly positively regulates (+) step 2 (NCR3 immune receptor activity) [direct assay: PMID 18852879]
2. immune receptor activity, enabled by NCR3 [direct assay: PMID 18852879]
   occurs in: plasma membrane (part of mature NK T cell) [PMID 18852879]
   part of: NK T cell activation [PMID 18852879]